Curated chemical-gene interactions, Comparative Toxicogenomics Database
Organism: Danio rerio

The compound affects the expression of mRNA:
- per1b (PMID 29940038)

Effects on cell and tissue processes:
- the compound affects circadian regulation of gene expression, in Embryo, Nonmammalian, Fibroblasts, Cell Line (PMID 29940038)
- [the compound affects circadian regulation of gene expression] which affects the expression of PER1B mRNA, in Embryo, Nonmammalian, Fibroblasts, Cell Line (PMID 29940038)

Compound: alantolactone (MeSH C004363)
